Acetyleugenol
KEGG compound C14567

[Properties]
Formula: C12H14O3
Exact mass: 206.0943
Mol weight: 206.24

[Cross-references]
CAS: 93-28-7
PubChem: 17395567
ChEBI: 34522
NIKKAJI: J34.551B
